1-O-hexyl-2,3,5-trimethylhydroquinone
Homo sapiens, Comparative Toxicogenomics Database, MeSH C081906

Interactions in context:
- MPO protein results in increased oxidation of 1-O-hexyl-2,3,5-trimethylhydroquinone (PMID 10994872)
